Relations of Homo sapiens ALOX12B in KEGG, through Pathway Commons
The pairs below are inferred automatically from reactions and complexes. Any citations are for those, not for the pair itself.

ALOX12B catalyses a step that follows the step catalysed by ACOT4.